Relations of Homo sapiens TAS2R45 in Comparative Toxicogenomics Database, through Pathway Commons

TAS2R45 is affected by clorgyline [PMID 19691856]; crocidolite asbestos [PMID 17331233]; silicon dioxide [PMID 25895662].